Caption: a | In the vascular smooth muscle cells (VSMCs) of young cerebral arteries, upregulation of a 20-hydroxyeicosatetraenoic-acid (20-HETE)–short transient receptor potential channel 6 (TRPC6)-dependent pathway results in functional adaptation of cerebral arteries to hypertension. Hypertension is associated with increased expression of 20-HETE-producing cytochrome P4504A (CYP4504A) isoforms and TRPC6. High pressure activates phospholipase A2 (PLA2), leading to activation of arachidonic acid (AA) metabolism and the production of 20-HETE, which activates TRPC6 channels, resulting in increases in Ca2+ levels and myogenic contraction. 20-HETE also inhibits activation of hyperpolarizing Ca2+-activated potassium channels (BKca), which facilitates pressure-induced activation of voltage-dependent L-type Ca2+ channels (LCa), contributing to Ca2+ influx and myogenic contraction. This adaptation extends the range of cerebrovascular autoregulatory protection to higher blood pressure levels, optimizing tissue perfusion and protecting the cerebral microcirculation from increased arterial pressure and pressure pulsatility. b | In aged cerebral arteries, functional adaptation to hypertension mediated by activation of the VSMC 20-HETE–TRPC-dependent pathway is impaired. The failure of these arteries to exhibit a hypertension-induced adaptive increase in myogenic constriction results in myogenic contraction and cerebrovascular autoregulatory dysfunction. c | In the aged brain, the failure of proximal resistance arteries to functionally adapt to hypertension results in a mismatch between perfusion pressure and segmental vascular resistance that enables increased pulsatile pressure to penetrate the vulnerable downstream portion of the cerebral microcirculation. The resulting haemodynamic burden exacerbates age-related disruption of the blood–brain barrier (BBB), leading to extravasation of plasma factors (e.g. fibrinogen, thrombin, IgG), which promote microglia activation and neuroinflammation. Microglia-derived pro-inflammatory cytokines, activated matrix metalloproteinases (MMPs) and reactive oxygen species (ROS) induce neuronal damage and synaptic dysfunction,. Increased microvascular pressure impairs the clearance function of the glymphatic (also known as glial-lymphatic) system and promotes the development of cerebral microhaemorrhages via redox-mediated activation of MMPs and consequential weakening of the vascular wall. The increased pressure also contributes to pathological remodelling of the microvascular network architecture by promoting microvascular thrombosis, capillary regression and microvascular rarefaction, resulting in ghost vessels. We posit that exacerbation of neuroinflammation, cerebral microhaemorrhages, glymphatic dysfunction and/or microvascular rarefaction are causally linked to hypertension-induced cognitive impairment in ageing, and also contribute to the pathogenesis of Alzheimer’s disease in hypertensive elderly individuals. Figure adapted with permission from ref., American Physiological Society.
Paper: Hypertension-induced cognitive impairment: from pathophysiology to public health. Zoltan Ungvari, et al. Nat Rev Nephrol. 2021;17(10):639-654. PMC8202227, F1
Pathway figure: Age-related autoregulatory dysfunction exacerbates hypertension-induced cerebromicrovascular injury
